Gluconeogenesis in Rubrobacter xylanophilus (strain DSM 9941 / JCM 11954 / NBRC 16129 / PRD-1)

Class: Carbohydrate biosynthesis

Member: Phosphoenolpyruvate carboxykinase (ATP), gene pckA (Rxyl_0680), UniProt Q1AY78, EC 4.1.1.49
  oxaloacetate + ATP = phosphoenolpyruvate + ADP + CO2 [RHEA:18617]
  Cofactors: Mn(2+)
  Location: Cytoplasm
  Function: Involved in the gluconeogenesis. Catalyzes the conversion of oxaloacetate (OAA) to phosphoenolpyruvate (PEP) through direct phosphoryl transfer between the nucleoside triphosphate and OAA.
  Evidence for the pathway: by sequence model
Member: Glucose-6-phosphate isomerase, gene pgi (Rxyl_2677), UniProt Q1ASN4, EC 5.3.1.9
  alpha-D-glucose 6-phosphate = beta-D-fructose 6-phosphate [RHEA:11816]
  Location: Cytoplasm
  Evidence for the pathway: by sequence model
Member: Triosephosphate isomerase, gene tpiA (Rxyl_2003), UniProt Q1AUH8, EC 5.3.1.1
  D-glyceraldehyde 3-phosphate = dihydroxyacetone phosphate [RHEA:18585]
  Location: Cytoplasm
  Function: Involved in the gluconeogenesis. Catalyzes stereospecifically the conversion of dihydroxyacetone phosphate (DHAP) to D-glyceraldehyde-3-phosphate (G3P).
  Evidence for the pathway: by sequence model
